N-methyl-1-(1,3-benzodioxol-5-yl)-2-butanamine
organism not stated, Comparative Toxicogenomics Database, MeSH C051570

N-methyl-1-(1,3-benzodioxol-5-yl)-2-butanamine results in decreased activity of protein:
- COMT (PMID 19462939)
